Disease: Genitopatellar syndrome
KEGG disease H01794
Category: Congenital malformation

Genitopatellar syndrome (GPS) is a rare disorder in which patellar aplasia or hypoplasia is associated with external genital and renal anomalies, congenital flexion deformities of the limbs, distinctive facial features, corpus callosum agenesis, and severe intellectual disability. GPS and Say-Barber-Biesecker-Young-Simpson syndrome (SBBYSS) are clinically similar disorders with some overlapping features. They were found to be caused by de novo truncating sequence variants in the KAT6B (histone acetyltransferase) gene, strongly suggesting that they are allelic disorders. In GPS, the overall clinical picture tends to be more severe than in SBBYSS. Features present only in GPS are contractures, anomalies of the spine, ribs and pelvis, renal cysts, hydronephrosis, and agenesis of the corpus callosum. Thyroid abnormalities have been reported in rare cases.

Genes
  KAT6B (lysine acetyltransferase 6B)

Classification
  Human diseases in ICD-11 classification > 20 Developmental anomalies > Multiple developmental anomalies or syndromes > LD2F  Syndromes with multiple structural anomalies, without predominant body system involvement

Cross-references
  ICD-11: LD2F.1Y
  MeSH: C565255
  OMIM: 606170

References
  Simpson MA et al. De novo mutations of the gene encoding the histone acetyltransferase KAT6B cause Genitopatellar syndrome. Am J Hum Genet 90:290-4 (2012) doi:10.1016/j.ajhg.2011.11.024
  Radvanszky J et al. Complex phenotypes blur conventional borders between Say-Barber-Biesecker-Young-Simpson syndrome and genitopatellar syndrome. Clin Genet 91:339-343 (2017) doi:10.1111/cge.12840
  Gannon T et al. Further delineation of the KAT6B molecular and phenotypic spectrum. Eur J Hum Genet 23:1165-70 (2015) doi:10.1038/ejhg.2014.248
  Campeau PM et al. The KAT6B-related disorders genitopatellar syndrome and Ohdo/SBBYS syndrome have distinct clinical features reflecting distinct molecular mechanisms. Hum Mutat 33:1520-5 (2012) doi:10.1002/humu.22141
